MNXR132125: reaction in the MetaNetX namespace

Reaction: Azoalbumin + H2O = hydrolyzed Azoalbumin
Not balanced or not checked.
EC numbers: 3.4.22

The same reaction in each source database:
- SABIO-RK 13547: H2O + Azoalbumin = hydrolyzed Azoalbumin
